ADM: pathway-derived functional interactions
Reactome functional interaction network. Organism: Homo sapiens.

- ADM is acted on by [catalysis, same complex, shared input] GNAS, GNB1, GNG2.
- ADM is acted on by [catalysis, shared input] ADORA2B.
- ADM is acted on by [expression control] CEBPB, HIF1A, TFAP2A.
- ADM is functionally linked, without direction, to [same complex, shared input] CALCRL, RAMP2, RAMP3.